MIBiG BGC0000999: Dihydromaltophilin, maltophilin

Organism: Lysobacter enzymogenes (NCBI taxon 69)
Biosynthetic class: NRPS, Type I; PKS
Locus: EF028635.2
Annotation: completeness unknown, quality questionable.

Compounds
- Dihydromaltophilin: C29H40N2O6, 512.2886 Da; SMILES CC[C@H]1C[C@@H]2C[C@@H]3[C@H]4C/C=C\C(=O)NCCC(C5C(=O)C(=C(/C=C/[C@@H]4C[C@@H]([C@H]3[C@@H]2[C@H]1C)O)O)C(=O)N5)O; bioactivity: Antifungal; structure evidence: MS/MS [doi:10.1016/j.bbagen.2016.06.025, doi:10.7164/antibiotics.50.1014]; database ids pubchem:101934630, npatlas:NPA03389
- maltophilin: C29H38N2O6, 510.2730 Da; SMILES [H][C@@]12[C@@]([C@@]([C@@H](O)/C=C/C=C/C(C3=C(O)[C@@]([C@@H](O)CCNC(/C=C/C=C/4)=O)([H])NC3=O)=O)([H])[C@@]4([H])C2)([H])[C@@H](C)[C@H](CC)C1; bioactivity: Antifungal; structure evidence: NMR [doi:10.1016/j.bbagen.2016.06.025]; Mass spectrometry [doi:10.1016/j.bbagen.2016.06.025]; database ids npatlas:NPA000046

Genes, in cluster order
- ACP19697.1 (351 aa, - strand): Ox4. predicted role: biosynthetic, additional; domain order PKS_ER
- ACP19698.1 (575 aa, - strand): Ox3. predicted role: biosynthetic, additional
- ACP19699.1 (578 aa, - strand): Ox2. predicted role: biosynthetic, additional
- ACP19700.1 (547 aa, - strand): Ox1. predicted role: biosynthetic, additional
- ABL86391.1 (3123 aa, - strand): hybrid polyketide synthase and nonribosomal peptide synthetase. predicted role: biosynthetic; domain order PKS_KS(Hybrid-KS) - PKS_AT - PKS_DH - PKS_KR - PP-binding - Condensation_LCL - AMP-binding - PCP - Thioesterase
- ABL86392.1 (353 aa, - strand): sterol desaturase-like protein
- ABL86393.1 (257 aa, + strand): ferredoxin reductase-like protein. predicted role: other
- ABL86394.1 (298 aa, + strand): arginase-like protein

References: PMID 17074795, doi:10.1016/j.bbagen.2016.06.025, doi:10.7164/antibiotics.50.1014